Riboflavin biosynthesis in Salmonella paratyphi A (strain ATCC 9150 / SARB42)

Class: Cofactor biosynthesis

Sub-pathway: 2-hydroxy-3-oxobutyl phosphate from D-ribulose 5-phosphate
Step 1 of 1: 3,4-dihydroxy-2-butanone 4-phosphate synthase, gene ribB (SPA3063), UniProt Q5PMU5, EC 4.1.99.12
  D-ribulose 5-phosphate = (2S)-2-hydroxy-3-oxobutyl phosphate + formate + H(+) [RHEA:18457]
  Cofactors: Mg(2+), Mn(2+)
  Function: Catalyzes the conversion of D-ribulose 5-phosphate to formate and 3,4-dihydroxy-2-butanone 4-phosphate.
  Evidence for the pathway: by sequence model

Sub-pathway: 5-amino-6-(D-ribitylamino)uracil from GTP
Step 1 of 4: GTP cyclohydrolase-2, gene ribA (SPA1165), UniProt Q5PCY8, EC 3.5.4.25
  GTP + 4 H2O = 2,5-diamino-6-hydroxy-4-(5-phosphoribosylamino)-pyrimidine + formate + 2 phosphate + 3 H(+) [RHEA:23704]
  Cofactors: Zn(2+)
  Function: Catalyzes the conversion of GTP to 2,5-diamino-6-ribosylamino-4(3H)-pyrimidinone 5'-phosphate (DARP), formate and pyrophosphate.
  Evidence for the pathway: by sequence model

Sub-pathway: riboflavin from 2-hydroxy-3-oxobutyl phosphate and 5-amino-6-(D-ribitylamino)uracil
Step 1 of 2: 6,7-dimethyl-8-ribityllumazine synthase, gene ribH (SPA2306), UniProt Q5PFS8, EC 2.5.1.78
  (2S)-2-hydroxy-3-oxobutyl phosphate + 5-amino-6-(D-ribitylamino)uracil = 6,7-dimethyl-8-(1-D-ribityl)lumazine + phosphate + 2 H2O + H(+) [RHEA:26152]
  Function: Catalyzes the formation of 6,7-dimethyl-8-ribityllumazine by condensation of 5-amino-6-(D-ribitylamino)uracil with 3,4-dihydroxy-2-butanone 4-phosphate. This is the penultimate step in the biosynthesis of riboflavin.
  Evidence for the pathway: by sequence model
